One subsystem of STM_v1_0, a genome-scale metabolic model of Salmonella enterica subsp. enterica serovar Typhimurium str. LT2: 4 reactions.

Boundary reactions, cytosol, leaves the system: 4-Hydroxy-benzyl alcohol; 5'-deoxyribose; 4-hydroxy-5-methyl-3(2H)-furanone; Oxamate.

Subsystem: Intracellular demand